MNXR170324: reaction in the MetaNetX namespace

Reaction: 3-methylbutanoyl-CoA (MNXM1363975) + 2-oxoglutarate (MNXM1368744) + O2 (MNXM735438) = CO2 (MNXM13) + succinate (MNXM25) + 2-hydroxy-3-methylbutanoyl-CoA (MNXM745476)
Mass and charge balanced.
Compounds:
- 3-methylbutanoyl-CoA (MNXM1363975; chebi:57345), C26H40N7O17P3S, charge -4, SMILES CC(C)CC(=O)SCCNC(=O)CCNC(=O)[C@H](O)C(C)(C)COP(=O)([O-])OP(=O)([O-])OC[C@H]1O[C@@H](N2C=NC3=C2N=CN=C3N)[C@H](O)[C@@H]1OP(=O)([O-])[O-]
- 2-oxoglutarate (MNXM1368744; chebi:16810), C5H4O5, charge -2, SMILES O=C([O-])CCC(=O)C(=O)[O-]
- O2 (MNXM735438; chebi:15379), O2, charge 0, SMILES O=O
- CO2 (MNXM13; chebi:16526), CO2, charge 0, SMILES O=C=O
- succinate (MNXM25; chebi:30031), C4H4O4, charge -2, SMILES O=C([O-])CCC(=O)[O-]
- 2-hydroxy-3-methylbutanoyl-CoA (MNXM745476; chebi:138296), C26H40N7O18P3S, charge -4, SMILES CC(C)C(O)C(=O)SCCNC(=O)CCNC(=O)[C@H](O)C(C)(C)COP(=O)([O-])OP(=O)([O-])OC[C@H]1O[C@@H](N2C=NC3=C2N=CN=C3N)[C@H](O)[C@@H]1OP(=O)([O-])[O-]

The same reaction in each source database:
- Rhea 54612: 3-methylbutanoyl-CoA + 2-oxoglutarate + O2 = 2-hydroxy-3-methylbutanoyl-CoA + succinate + CO2
